ARHGAP5 (Rho GTPase activating protein 5)
Signalling relations curated in SPIKE. Organism: Homo sapiens.

- Member of: RhoGAPs (family)
- Interacts with: SMURF2 (Y2H) [PMID 15231748]